Organism: Sulfurihydrogenibium sp. (strain YO3AOP1)

Sub-pathway: L-arginine from L-ornithine and carbamoyl phosphate
Step 3 of 3: Argininosuccinate lyase, gene argH (SYO3AOP1_0123), UniProt B2V6Y7, EC 4.3.2.1
  2-(N(omega)-L-arginino)succinate = fumarate + L-arginine [RHEA:24020]
  Location: Cytoplasm
  Evidence for the pathway: by sequence model

Sub-pathway: N(2)-acetyl-L-ornithine from L-glutamate
Step 2 of 4: Acetylglutamate kinase, gene argB (SYO3AOP1_0415), UniProt B2V7Y5, EC 2.7.2.8
  N-acetyl-L-glutamate + ATP = N-acetyl-L-glutamyl 5-phosphate + ADP [RHEA:14629]
  Location: Cytoplasm
  Function: Catalyzes the ATP-dependent phosphorylation of N-acetyl-L-glutamate.
  Evidence for the pathway: by sequence model

Pathway: L-arginine biosynthesis (amino-acid biosynthesis) in Sulfurihydrogenibium sp. (strain YO3AOP1).
